norgestimate
Type: synthetic organic, approved drug

Targets:
TRPC3 [TRPC3] (channel blocker; pKi 5.5; human; PMID 22530015)
TRPC6 [TRPC6] (channel blocker; pIC50 5.3; human; PMID 22530015)